Pathway: glycolysis
Organism: Escherichia coli O7:K1 (strain IAI39 / ExPEC)

Class: Carbohydrate degradation

Sub-pathway: D-glyceraldehyde 3-phosphate and glycerone phosphate from D-glucose
Step 2 of 4: Glucose-6-phosphate isomerase, gene pgi (ECIAI39_4447), UniProt B7NRZ0, EC 5.3.1.9
  alpha-D-glucose 6-phosphate = beta-D-fructose 6-phosphate [RHEA:11816]
  Location: Cytoplasm
  Evidence for the pathway: by sequence model
Step 3 of 4: ATP-dependent 6-phosphofructokinase isozyme 1, gene pfkA (ECIAI39_3080), UniProt B7NU91, EC 2.7.1.11
  beta-D-fructose 6-phosphate + ATP = beta-D-fructose 1,6-bisphosphate + ADP + H(+) [RHEA:16109]
  Cofactors: Mg(2+)
  Regulation: Allosterically activated by ADP and other diphosphonucleosides, and allosterically inhibited by phosphoenolpyruvate.
  Location: Cytoplasm
  Function: Catalyzes the phosphorylation of D-fructose 6-phosphate to fructose 1,6-bisphosphate by ATP, the first committing step of glycolysis.
  Evidence for the pathway: by sequence model

Sub-pathway: D-glyceraldehyde 3-phosphate from glycerone phosphate
Step 1 of 1: Triosephosphate isomerase, gene tpiA (ECIAI39_3077), UniProt B7NU88, EC 5.3.1.1
  D-glyceraldehyde 3-phosphate = dihydroxyacetone phosphate [RHEA:18585]
  Location: Cytoplasm
  Evidence for the pathway: by sequence model

Sub-pathway: pyruvate from D-glyceraldehyde 3-phosphate
Step 3 of 5: 2,3-bisphosphoglycerate-dependent phosphoglycerate mutase, gene gpmA (ECIAI39_0723), UniProt B7NNH7, EC 5.4.2.11
  (2R)-2-phosphoglycerate = (2R)-3-phosphoglycerate [RHEA:15901]
  Function: Catalyzes the interconversion of 2-phosphoglycerate and 3-phosphoglycerate.
  Evidence for the pathway: by sequence model
Step 3 of 5: Probable phosphoglycerate mutase GpmB, gene gpmB (ECIAI39_4928), UniProt B7NW76, EC 5.4.2.-
  (2R)-2-phosphoglycerate = (2R)-3-phosphoglycerate [RHEA:15901]
  Evidence for the pathway: by sequence model
Step 4 of 5: Enolase, gene eno (ECIAI39_3198), UniProt B7NV69, EC 4.2.1.11
  (2R)-2-phosphoglycerate = phosphoenolpyruvate + H2O [RHEA:10164]
  Cofactors: Mg(2+)
  Location: Cytoplasm. Secreted. Cell surface
  Evidence for the pathway: by sequence model
